Myristoyl-CoA (cpd01695) in ModelSEED biochemistry

formula C35H58N7O17P3S, charge -4, mass 974.0; SMILES CCCCCCCCCCCCCC(=O)SCCNC(=O)CCNC(=O)[C@H](O)C(C)(C)COP(=O)([O-])OP(=O)([O-])OC[C@H]1O[C@@H](n2cnc3c(N)ncnc32)[C@H](O)[C@@H]1OP(=O)([O-])[O-]; InChIKey DUAFKXOFBZQTQE-QSGBVPJFSA-J

Synonyms: 3'-phosphonatoadenosine 5'-(3-{(3R)-3-hydroxy-2,2-dimethyl-4-oxo-4-[(3-oxo-3-{[2-(tetradecanoylsulfanyl)ethyl]amino}propyl)amino]butyl} diphosphate); Tetradecanoyl-CoA; Tetradecanoyl-CoA (n-C14:0CoA); myristoyl-CoA tetraanioni; myristoyl-coenzyme tetraanion; n-C14:0CoA; tetradecanoyl-CoA; tetradecanoyl-CoA tetraanion

KEGG C02593; MetaCyc TETRADECANOYL-COA; ChEBI 57385; BiGG tdcoa

Formed in:
- NADPH + H+ + (2E)-Tetradecenoyl-CoA => NADP + Myristoyl-CoA (rxn02802, EC 1.3.1.38, 1.3.1.8)
- FADH2 + (2E)-Tetradecenoyl-CoA => FAD + Myristoyl-CoA (rxn02803, EC 1.3.3.6, 1.3.99.-)
- CoA + Myristoyl-ACP <=> Myristoyl-CoA + ACP (rxn05457)
- ATP + CoA + Myristic acid <=> PPi + AMP + Myristoyl-CoA (rxn05736, EC 6.2.1.3)
- ATP [inside] + CoA [inside] + H+ [inside] + Myristic acid [outside] <=> PPi [inside] + AMP [inside] + H+ [outside] + Myristoyl-CoA [inside] (rxn08450, EC 6.2.1.3)
- 2 NADPH + 3 H+ + Malonyl-CoA + Lauroyl-CoA => H2O + 2 NADP + CoA + CO2 + Myristoyl-CoA (rxn09435)
- H2O [inside] + ATP [inside] + Myristoyl-CoA [outside] => ADP [inside] + Phosphate [inside] + H+ [inside] + Myristoyl-CoA [inside] (rxn09853)
- NADH + H+ + (2E)-Tetradecenoyl-CoA => NAD + Myristoyl-CoA (rxn10014)
- CoA + 3-keto-C16-CoA <=> Acetyl-CoA + Myristoyl-CoA (rxn13051)
- NADPH + H+ + trans-2-C14-CoA <=> NADP + Myristoyl-CoA (rxn13099)
- ATP [inside] + CoA [inside] + Myristic acid [outside] <=> PPi [inside] + AMP [inside] + Myristoyl-CoA [inside] (rxn13828)
- H2O [inside] + ATP [inside] + Myristoyl-CoA [inside] => ADP [inside] + Phosphate [inside] + H+ [inside] + Myristoyl-CoA [outside] (rxn18906, EC 3.6.3.47)
- H2O [inside] + ATP [inside] + Myristoyl-CoA [inside] => ADP [inside] + Phosphate [inside] + H+ [outside] + Myristoyl-CoA [outside] (rxn27601, EC 3.6.3.47)
- Myristoyl-CoA [inside] <=> Myristoyl-CoA [outside] (rxn31571)
- CoA + Myristoyl-ACPs <=> Myristoyl-CoA + ACP (rxn42331)
- ATP [inside] + CoA [inside] + H+ [outside] + Myristic acid [outside] <=> PPi [inside] + AMP [inside] + H+ [inside] + Myristoyl-CoA [inside] (rxn53206)
Consumed in:
- Acetyl-CoA + Myristoyl-CoA <=> CoA + 3-Oxopalmitoyl-CoA (rxn02804, EC 2.3.1.155, 2.3.1.16)
- NADH + O2 + H+ + Myristoyl-CoA => 2 H2O + NAD + (11E)-Tetradecenoyl-CoA (rxn03631, EC 1.14.99.31)
- NADH + O2 + H+ + Myristoyl-CoA => 2 H2O + NAD + (11Z)-Tetradecenoyl-CoA (rxn03632, EC 1.14.99.32)
- NADPH + O2 + H+ + Myristoyl-CoA => 2 H2O + NADP + (11E)-Tetradecenoyl-CoA (rxn04994, EC 1.14.99.31)
- NADPH + O2 + H+ + Myristoyl-CoA => 2 H2O + NADP + (11Z)-Tetradecenoyl-CoA (rxn04995, EC 1.14.99.32)
- 0.1 Palmitoyl-CoA + 0.03 strcoa + 0.03 Myristoyl-CoA + 0.01 1ag3p_BS + 0.07 fa11coa + 0.17 fa12coa + 0.01 fa1coa + 0.2 fa3coa + 0.34 fa4coa + 0.05 fa6coa <=> CoA + 0.01 1,2-diacyl-sn-glycerol 3-phosphate (rxn05254, EC 2.3.1.51)
- Glycerol-3-phosphate + 0.1 Palmitoyl-CoA + 0.03 strcoa + 0.03 Myristoyl-CoA + 0.07 fa11coa + 0.17 fa12coa + 0.01 fa1coa + 0.2 fa3coa + 0.34 fa4coa + 0.05 fa6coa <=> CoA + 0.84 H+ + 0.01 1ag3p_BS (rxn05269, EC 2.3.1.15)
- Myristoyl-CoA + Glycylpeptide <=> CoA + H+ + N-Tetradecanoylglycylpeptide (rxn06549, EC 2.3.1.97)
- H2O + Myristoyl-CoA => CoA + H+ + Myristic acid (rxn08441, EC 3.1.2.2)
- 2 NADPH + 3 H+ + Malonyl-CoA + Myristoyl-CoA <=> H2O + 2 NADP + CoA + CO2 + Palmitoyl-CoA (rxn09431)
- NADPH + O2 + 2 H+ + Myristoyl-CoA <=> 2 H2O + NADP + Tetradecenoyl-CoA (rxn09460)
- O2 + Myristoyl-CoA => H2O2 + (2E)-Tetradecenoyl-CoA (rxn09477, EC 1.3.3.6)
- 0.27 Palmitoyl-CoA + 0.05 strcoa + 0.06 Lauroyl-CoA + 0.1 Myristoyl-CoA + 0.02 Decanoyl-CoA + 0.01 1,2-Diacylglycerol, yeast-specific + 0.17 Hexadecenoyl-CoA + 0.09 Octadecynoyl-CoA + 0.24 Octadecenoyl-CoA <=> CoA + 0.01 Triglyceride (rxn09491)
- Glycerone-phosphate + 0.27 Palmitoyl-CoA + 0.05 strcoa + 0.06 Lauroyl-CoA + 0.1 Myristoyl-CoA + 0.02 Decanoyl-CoA + 0.17 Hexadecenoyl-CoA + 0.09 Octadecynoyl-CoA + 0.24 Octadecenoyl-CoA <=> CoA + 0.01 1-Acyl-glycerone 3-phosphate, yeast-specific (rxn09547)
- Glycerol-3-phosphate + 0.27 Palmitoyl-CoA + 0.05 strcoa + 0.06 Lauroyl-CoA + 0.1 Myristoyl-CoA + 0.02 Decanoyl-CoA + 0.17 Hexadecenoyl-CoA + 0.09 Octadecynoyl-CoA + 0.24 Octadecenoyl-CoA <=> CoA + 0.01 1-Acyl-sn-glycerol 3-phosphate (rxn09548)
- 0.27 Palmitoyl-CoA + 0.05 strcoa + 0.01 1-Acyl-sn-glycerol 3-phosphate + 0.06 Lauroyl-CoA + 0.1 Myristoyl-CoA + 0.02 Decanoyl-CoA + 0.17 Hexadecenoyl-CoA + 0.09 Octadecynoyl-CoA + 0.24 Octadecenoyl-CoA <=> CoA + 0.01 Phosphatidate, yeast-specific (rxn09555)
- Glycerol-3-phosphate + Myristoyl-CoA <=> CoA + 1-tetradecanoyl-sn-glycerol 3-phosphate (rxn10203, EC 2.3.1.15)
- H+ + Myristoyl-CoA + 1-tetradecanoyl-sn-glycerol 3-phosphate <=> CoA + 1,2-ditetradecanoyl-sn-glycerol 3-phosphate (rxn10212, EC 2.3.1.51)
- 0.1 Palmitoyl-CoA + 0.03 strcoa + 0.03 Myristoyl-CoA + 0.01 1ag3p_BS + 0.07 Iso-C17:0 CoA + 0.17 Anteiso-C17:0 CoA + 0.01 Iso-C14:0 CoA + 0.2 Iso-C15:0 CoA + 0.34 Anteiso-C15:0 CoA + 0.05 Iso-C16:0 CoA <=> CoA + 0.01 1,2-diacyl-sn-glycerol 3-phosphate (rxn10403, EC 2.3.1.51)
- Glycerol-3-phosphate + 0.1 Palmitoyl-CoA + 0.03 strcoa + 0.03 Myristoyl-CoA + 0.07 Iso-C17:0 CoA + 0.17 Anteiso-C17:0 CoA + 0.01 Iso-C14:0 CoA + 0.2 Iso-C15:0 CoA + 0.34 Anteiso-C15:0 CoA + 0.05 Iso-C16:0 CoA <=> CoA + 0.84 H+ + 0.01 1ag3p_BS (rxn10410, EC 2.3.1.15)
- FAD + Myristoyl-CoA <=> FADH2 + (2E)-Tetradecenoyl-[acp] (rxn12266)
- 0.717 Palmitoyl-CoA + 0.06 strcoa + 0.022 Myristoyl-CoA + 0.052 cis-hexadec-7-enoyl-coa + 0.149 cis-octadec-9-enoyl-coa <=> generic acyl-coa for triacylglycerols (rxn12343)
- H+ + Malonyl-CoA + Myristoyl-CoA <=> CoA + CO2 + 3-keto-C16-CoA (rxn12901)
- O2 + 2 H+ + Myristoyl-CoA <=> 2 H2O + tetradecanoyl-9-ene-CoA (rxn13041)
- 0.18873 Palmitoyl-CoA + 0.02997 Lauroyl-CoA + 0.053571 Myristoyl-CoA + 0.031552 Decanoyl-CoA + 0.47654 hexadecanoyl-9-ene-CoA + 0.12368 octadecanoyl-9-ene-CoA + 0.077912 octadecanoyl-CoA + 0.018042 tetradecanoyl-9-ene-CoA <=> CoA + acyl-acid (rxn13048)
- 0.15423 Palmitoyl-CoA + 0.008277 Lauroyl-CoA + 0.019114 Myristoyl-CoA + 0.00829 Decanoyl-CoA + 0.60495 hexadecanoyl-9-ene-CoA + 0.1619 octadecanoyl-9-ene-CoA + 0.037531 octadecanoyl-CoA + 0.005707 tetradecanoyl-9-ene-CoA <=> Acyl-CoA (rxn13049)
- O2 + Myristoyl-CoA <=> H2O2 + trans-2-C14-CoA (rxn13064)
- 0.02 Palmitoyl-CoA + 0.03 strcoa + 0.015 Myristoyl-CoA + 0.01 Episterol + 0.655 Hexadecenoyl-CoA + 0.01 Hexacosanoyl-CoA + 0.27 Octadecenoyl-CoA <=> CoA + 0.935 H+ + 0.01 episterol ester, yeast-specific (rxn13254)
- 0.02 Palmitoyl-CoA + 0.03 strcoa + 0.01 Ergosterol + 0.015 Myristoyl-CoA + 0.655 Hexadecenoyl-CoA + 0.01 Hexacosanoyl-CoA + 0.27 Octadecenoyl-CoA <=> CoA + 0.01 ergosterol-ester (rxn13257)
- 0.02 Palmitoyl-CoA + 0.03 strcoa + 0.015 Myristoyl-CoA + 0.01 Fecosterol + 0.655 Hexadecenoyl-CoA + 0.01 Hexacosanoyl-CoA + 0.27 Octadecenoyl-CoA <=> CoA + 0.935 H+ + 0.01 fecosterol ester, yeast-specific (rxn13287)
- 0.02 Palmitoyl-CoA + 0.03 strcoa + 0.01 Lanosterol + 0.015 Myristoyl-CoA + 0.655 Hexadecenoyl-CoA + 0.01 Hexacosanoyl-CoA + 0.27 Octadecenoyl-CoA <=> CoA + 0.935 H+ + 0.01 lanosterol ester, yeast-specific (rxn13335)
- 0.27 Palmitoyl-CoA + 0.05 strcoa + 0.06 Lauroyl-CoA + 0.1 Myristoyl-CoA + 0.02 Decanoyl-CoA + 0.17 Hexadecenoyl-CoA + 0.09 Octadecynoyl-CoA + 0.24 Octadecenoyl-CoA + 0.01 1-Acyl-sn-glycerol-3-phosphocholine, yeast-specific <=> CoA + 0.01 Lecithin (rxn13342)
- 0.02 Palmitoyl-CoA + 0.03 strcoa + 0.015 Myristoyl-CoA + 0.01 Zymosterol + 0.655 Hexadecenoyl-CoA + 0.01 Hexacosanoyl-CoA + 0.27 Octadecenoyl-CoA <=> CoA + 0.935 H+ + 0.01 zymosterol ester, yeast-specific (rxn13416)
- O2 + H+ + Myristoyl-CoA + NADH-P-OR-NOP <=> 2 H2O + (11E)-Tetradecenoyl-CoA + NAD-P-OR-NOP (rxn17133, EC 1.14.99.31)
- O2 + H+ + Myristoyl-CoA + NADH-P-OR-NOP <=> 2 H2O + (11Z)-Tetradecenoyl-CoA + NAD-P-OR-NOP (rxn17134, EC 1.14.99.32)
- H+ + Malonyl-CoA + Myristoyl-CoA <=> CoA + CO2 + 3-Oxopalmitoyl-CoA (rxn25736, EC 2.3.1.-)
- NADPH + 3 H+ + Myristoyl-CoA <=> NADP + CoA + 1-tetradecanol (rxn37854, EC 1.2.1.-)
- O2 + 2 H+ + Myristoyl-CoA + 2 FERROCYTOCHROME-B5 <=> 2 H2O + (11Z)-Tetradecenoyl-CoA + 2 FERRICYTOCHROME-B5 (rxn40685, EC 1.14.19.5)
- 2 NADPH + 2 H+ + Myristoyl-CoA <=> 2 NADP + CoA + 1-tetradecanol (rxn41284)
- Myristoyl-CoA + ETF-Oxidized <=> (2E)-Tetradecenoyl-CoA + ETF-Reduced (rxn42008, EC 1.3.8.8)
- Myristoyl-CoA + 1-Palmitoylglycerol 3-phosphate <=> CoA + 1-palmitoyl-2-myristoyl phosphatidate (rxn42202)
- Myristoyl-CoA + BCCP-monomers <=> CoA + H+ + N-myristoyl-lysine-in-protein (rxn43365, EC 2.3.1.M50)
- Carnitine + Myristoyl-CoA <=> CoA + O-myristoyl-L-carnitine (rxn43392)
- Myristoyl-CoA + N-terminal-glycine <=> CoA + H+ + Myristoylated-Glycine-in-Proteins (rxn44075, EC 2.3.1.97)
- O2 + 2 H+ + Myristoyl-CoA + 2 FERROCYTOCHROME-B5 <=> 2 H2O + (11E)-Tetradecenoyl-CoA + 2 FERRICYTOCHROME-B5 (rxn44460, EC 1.14.19.24)
- Myristoyl-CoA + 1-tetradecanoyl-sn-glycerol 3-phosphate <=> CoA + dimyristoyl phosphatidate (rxn46847)
- H2O + 2 Myristoyl-CoA <=> 2 CoA + H+ + (2R)-2-dodecyl-3-oxohexadecanoate (rxn48070)
- Myristoyl-CoA + N-terminal glycyl-[protein] <=> CoA + H+ + N-tetradecanoylglycyl-[protein] (rxn48992)
- 1-Acyl-sn-glycerol 3-phosphate + Myristoyl-CoA <=> CoA + a 1-acyl-2-tetradecanoyl-sn-glycero-3-phosphate (rxn50174)
- L-Serine + H+ + Myristoyl-CoA <=> CoA + CO2 + 3-oxohexadecasphinganine (rxn50417)
- Sphinganine + Myristoyl-CoA <=> CoA + H+ + N-(tetradecanoyl)-sphinganine (rxn50522)
- O2 + 2 H+ + Myristoyl-CoA + 2 Fe(II)-[cytochrome b5] <=> 2 H2O + (9Z)-tetradecenoyl-CoA + 2 Fe(III)-[cytochrome b5] (rxn50576)
- 1-Acyl-sn-glycerol 3-phosphate + Myristoyl-CoA <=> CoA + 1-(9Z)-octadecenoyl-2-tetradecanoyl-sn-glycero-3-phosphate (rxn50623)
- Myristoyl-CoA + 1-Palmitoylglycerophosphocholine <=> CoA + 1-palmitoyl-2-myristoyl-sn-glycero-3-phosphocholine (rxn50736)
- Myristoyl-CoA + 2-mono-C18:1 <=> CoA + 1-tetradecanoyl-2-(9Z)-octadecenoyl-sn-glycerol (rxn50752)
- Myristoyl-CoA + 1-O-hexadecyl-2-acetyl-sn-glycerol <=> CoA + 1-O-hexadecyl-2-acetyl-3-tetradecanoyl-sn-glycerol (rxn51299)
- Myristoyl-CoA + 1,2-diolein <=> CoA + 1,2-di-(9Z)-octadecenoyl-3-tetradecanoyl-sn-glycerol (rxn51305)
- Myristoyl-CoA + 1-(9Z-octadecenoyl)-sn-glycero-3-phosphoethanolamine <=> CoA + 1-(9Z)-octadecenoyl-2-tetradecanoyl-sn-glycero-3-phosphoethanolamine (rxn51512)
- Myristoyl-CoA + Malonyl-acyl-carrierprotein- <=> CoA + CO2 + 3-oxohexadecanoyl-acp (rxn51764)
- Myristoyl-CoA + 1-heptadecanoyl-sn-glycero-3-phosphate <=> CoA + 1-heptadecanoyl-2-tetradecanoyl-sn-glycero-3-phosphate (rxn51907)
- Propionyl-CoA + Myristoyl-CoA <=> CoA + 3-oxo-2-methylhexadecanoyl-CoA (rxn52261)
- H+ + Myristoyl-CoA + oxidized [electron-transfer flavoprotein] <=> (2E)-Tetradecenoyl-CoA + Reduced electron-transferring flavoprotein (rxn52443)
- H2O + Myristoyl-CoA => Adenosine 3-5-bisphosphate + 2 H+ + tetradecanoyl-4'-phosphopantetheine (rxn52870)
- Taurine + Myristoyl-CoA <=> CoA + H+ + N-tetradecanoyl-taurine (rxn52889)
- O2 + 2-Oxoglutarate + Myristoyl-CoA => CO2 + Succinate + 2-hydroxytetradecanoyl-CoA (rxn53741)
- 11-cis-Retinol + Myristoyl-CoA <=> CoA + 11-cis-retinyl tetradecanoate (rxn53859)
- Myristoyl-CoA + 9-cis-Retinol <=> CoA + 9-cis-retinyl tetradecanoate (rxn53860)
- Myristoyl-CoA + 13-cis-Retinol <=> CoA + 13-cis-retinyl tetradecanoate (rxn53861)
- Retinol + Myristoyl-CoA <=> CoA + all-trans-retinyl tetradecanoate (rxn53862)
- Myristoyl-CoA + 1-tetradecanol <=> CoA + tetradecanyl tetradecanoate (rxn53863)
- Myristoyl-CoA + L-cysteinyl-[protein] <=> CoA + S-tetradecanoyl-L-cysteinyl-[protein] (rxn54721)
- Myristoyl-CoA + L-lysyl-[protein] <=> CoA + H+ + N(6)-tetradecanoyl-L-lysyl-[protein] (rxn54725)
- Glycine + Myristoyl-CoA <=> CoA + H+ + N-tetradecanoylglycine (rxn55641)
- Phytol + Myristoyl-CoA <=> CoA + tetradecanoate phytyl ester (rxn56469)
- Myristoyl-CoA + 1,2-dihexanoylglycerol <=> CoA + 1,2-dihexanoyl-3-tetradecanoylglycerol (rxn56483)
- Myristoyl-CoA + L-seryl-[protein] <=> CoA + O-tetradecanoyl-L-seryl-[protein] (rxn56506)
- Myristoyl-CoA + 3-Dehydrosphinganine <=> CoA + H+ + N-tetradecanoyl-3-oxosphinganine (rxn56908)
- Myristoyl-CoA + N-terminal glycyl-L-lysyl-[protein] <=> CoA + H+ + N-terminal glycyl-(N(6)-tetradecanoyl)-L-lysyl-[protein] (rxn56972)
- Myristoyl-CoA + Protein-L-lysine <=> CoA + H+ + N-myristoyl-lysine-in-protein (rxn57078)
- Myristoyl-CoA + L-asparaginyl-[ClbN polyketide synthase] <=> CoA + H+ (rxn58203)
- 11 ATP + L-Glutamate + L-Lysine + L-Arginine + 2 L-Serine + L-Tyrosine + 2 L-Threonine + Myristoyl-CoA + L-2,4-Diaminobutyrate + 2 N5-formyl-N5-hydroxy-L-ornithine => H2O + CoA + 11 PPi + 11 AMP + 12 H+ + myristoylated pyoverdine intermediate (rxn58261)